Functional roles, each with the reactions it catalyses.

Methionine aminopeptidase (EC 3.4.11.18)
  rxn00650: H2O + Cys-Gly <=> Glycine + L-Cysteine
  rxn12633: H2O + ala-L-asp-L <=> L-Alanine + L-Aspartate
  rxn12634: H2O + gly-glu-L <=> L-Glutamate + Glycine
  rxn12635: H2O + Gly-Met <=> Glycine + L-Methionine
  rxn12636: H2O + H+ + met-L-ala-L <=> L-Alanine + L-Methionine
  rxn12637: H2O + gly-asp-L <=> Glycine + L-Aspartate
  rxn12638: H2O + gly-pro-L <=> Glycine + L-Proline
  rxn12639: H2O + Ala-Gln <=> L-Alanine + L-Glutamine
  rxn12640: H2O + ala-L-glu-L <=> L-Glutamate + L-Alanine
  rxn12641: H2O + L-alanylglycine <=> Glycine + L-Alanine
  rxn12642: H2O + Ala-His <=> L-Alanine + H+ + L-Histidine
  rxn12643: H2O + Ala-Leu <=> L-Alanine + L-Leucine
  rxn12644: H2O + ala-L-Thr-L <=> L-Alanine + L-Threonine
  rxn12645: H2O + gly-asn-L <=> Glycine + L-Asparagine
  rxn12646: H2O + Gly-Gln <=> Glycine + L-Glutamine
  rxn12844: H2O + Gly-Cys <=> Glycine + L-Cysteine
  rxn12845: H2O + Gly-Leu <=> Glycine + L-Leucine
  rxn12846: H2O + Gly-Phe <=> Glycine + L-Phenylalanine
  rxn12847: H2O + Gly-Tyr <=> Glycine + L-Tyrosine
Methionyl-tRNA formyltransferase (EC 2.1.2.9)
  rxn13782: (nothing) <=> Protein biosynthesis

Name of this SEED subsystem: Translation factors bacterial
Class: Protein Metabolism > Protein biosynthesis